Caption: Metabolic pathway in plant polar glycerolipid biosynthesis, based on Ohlrogge and Browse (), Bates et al. (, ), and Benning (). The white area indicates lipid species that reach higher levels at the end of the light period than at the end of the dark period, and the blue area indicates lipids that are higher at the end of the dark period. The lower section of the diagram represents reactions that take place in the plant plastid and the upper section of the diagram represents reactions that take place outside the plastid (in the endoplasmic reticulum). PC hydrolysis by PLD is depicted on the upper right; among PLD gene products tested, PLDζ2 is most clearly implicated in formation of PA in the dark. No attempt is made to suggest specific details as to location within the plastidic or extraplastidic (endoplasmic reticulum) sites. Details are discussed in the text. Abbreviations not defined elsewhere include: ACP for acyl carrier protein, CoA for Coenzyme A, DAG for diacylglycerol, and G3P for glycerol-3-phosphate.
Paper: Levels of Arabidopsis thaliana Leaf Phosphatidic Acids, Phosphatidylserines, and Most Trienoate-Containing Polar Lipid Molecular Species Increase during the Dark Period of the Diurnal Cycle. Sara Maatta, et al. Front Plant Sci. 2012;3:49. PMC3355531, Figure 5
Pathway figure: Metabolic pathway in plant polar glycerolipid biosynthesis, based on Ohlrogge and Browse (), Bates et al
